Text mining of the figure suggests these Homo sapiens genes: SOST, FRAT1, APC, CTNNB1, LRP6, LRP5

Caption: Wnt signaling as a pathway to increase bone formation. (A) Wnt signalling pathway in the inactive state, showing a ligand Wnt inhibited by a decoy secreted frizzled-related protein (sFRP), the co-receptor, lipoprotein receptor-related protein (LRP)5/6, bound by either inhibitory protein, sclerostin or dickkopf (Dkk), and glycogen synthase kinase (GSK)-3β in the active state, resulting in proteasomal degradation of β-catenin (see text for details). (B) Active Wnt signalling, with LRP5/6 engaging in receptor complex after Wnt binding, disruption of GSK-3β inhibitory complex, stabilization of β-catenin and its translocation to nucleus where it activates transcription. Letters 1 to 5 indicate possible target sites for drug development (see text).
Paper: Bone Biology and Anabolic Therapies for Bone: Current Status and Future Prospects. T. John Martin. J Bone Metab. 2014 Feb;21(1):8-20. PMC3970295, Fig. 4
Pathway figure: Wnt signaling as a pathway to increase bone formation
